D-tyrosyl-tRNA(Tyr) deacylase (dtd, b3887, UniProt P0A6M4)

Organism: Escherichia coli K-12 MG1655
EC: 3.1.1.96
Specific function: Hydrolyzes D-tyrosyl-tRNA(Tyr) into D-tyrosine and free tRNA(Tyr). Could be a defense mechanism against a harmful effect of D-tyrosine. Can also cleave D-aspartyl-tRNA(Asp) and D-tryptophanyl-tRNA(Trp). Hydrolyzes D-tyrosyl-tRNA(Tyr) into D-tyrosine and free tRNA(Tyr). Could be a defense mechanism against a harmful effect of D-tyrosine. Can also cleave D-aspartyl-tRNA(Asp) and D-tryptophanyl-tRNA(Trp).

Metabolites:
D-Tyrosine

References:
PMID 9278503, PMID 11568181, PMID 16738553, PMID 8346018, PMID 10918062, PMID 10383414